SynGO synapse annotation of Gnb5
GO-CAM causal activity model. Organism: Mus musculus.
Rationale: Figure 1a: experimental design; to determine the specificities of G-protein Gβγ subunits for the SNARE complex upon activation of α2a-Adrenergic Receptor (ADRA2A), authors used synaptosomes collected from the brains of wild-type, α2aAR KO, and FLAG-α2a-Adrenergic Receptor mice and co-IP of SNAP25 and Gβγ. Figure 2, 6: anti-SNAP25 pulldown yields Gβ5 (GNB5) and the relative amount thereof was affected by epinephrine stimulation to activate the α2a-Adrenergic Receptor.. Experimental description: result section: "To determine the specificities of Gβγ subunits for the SNARE complex upon activation of α2aAR, we used synaptosomes collected from the brains of wild-type (WT), α2aAR KO, and FLAG-α2aAR mice." M&M: "Epinephrine (catalog E4642), prazosin (catalog P7791), and propranolol (catalog P0884) were purchased from Sigma-Aldrich." "For immunoprecipitations, rabbit anti-SNAP25 (Sigma-Aldrich, S9684) and rabbit ChromePure IgG (Jackson Immunoresearch, 011-030-003) were used."
Gene products: Gnb5

Annotated activities:
1. activity of Gnb5 [cell fractionation, immunodetection assay, mass spectrometry, pharmacological assay: PMID 34932372]
   occurs in: synapse [PMID 34932372]